Pathway figure: Summary of mutants in GSH synthesis and metabolism shown to affect allicin resistance
Paper: Allicin, the Odor of Freshly Crushed Garlic: A Review of Recent Progress in Understanding Allicin’s Effects on Cells . Jan Borlinghaus, et al. Molecules. 2021 Mar;26(6):1505. PMC8001868, F3
Text mining of the figure suggests these Homo sapiens genes: GSX1, FOS, FOSB, FOSL2, JUN, JUNB, FOSL1, JUND, GSX2, GLRA2

Caption: Summary of mutants in GSH synthesis and metabolism shown to affect allicin resistance. The diagram shows (A) the interplay between the NADPH-generating steps of the Pentose Phosphate Pathway and (B) GSH synthesis and metabolism. The steps at which the respective deletion mutants (Δzwf1, Δgnd1, Δyap1, Δgsh1, Δgsh2, Δglr1) act in yeast cells are shown in red. Allicin reacts directly with reduced glutathione (GSH) to form S-allylmercaptoglutathione (GSSA). The Pentose Phosphate Pathway provides NADPH as an electron donor for the enzyme glutathione reductase (Glr), that reduces GSSA to GSH and allylmercaptan (ASH, prop-2-ene-1-thiol). Yap1 is the central regulator for the oxidative stress response in yeast and activates several genes important for the antioxidant response, including gsh1 and gsh2 whose protein products catalyze GSH biosynthesis, and glr1 which is necessary for the reduction of GSSG and GSSA to GSH by Glr1. Cysteine (Cys) and glutamine (Glu) are converted to γ-l-glutamyl-l-cysteine by Gsh1, and the addition of glycine (Gly) is catalyzed by Gsh2 to form GSH.
